Type: natural product

Targets:
- Farnesoid X receptor [Nr1h4] (antagonist, selective; pEC50 5.0; mouse; PMID 11988537)
- Farnesoid X receptor [NR1H4] (antagonist, selective; pIC50 5.7-6.0; human; PMID 11988537, 12089353)

Ligand: guggulsterone